MNXR176300: RXN-12183.c

Reaction: 3 malonyl-CoA + HYDROXY-ACYL-COA = 6-(acylmethyl)-4-hydroxy-2H-pyran-2-one + 3 CO2 + 4 CoA
Not balanced or not checked.
Compounds:
- malonyl-CoA (MNXM1106093; chebi:57384), C24H33N7O19P3S, charge -5, SMILES CC(C)(COP(=O)([O-])OP(=O)([O-])OC[C@H]1O[C@@H](N2C=NC3=C2N=CN=C3N)[C@H](O)[C@@H]1OP(=O)([O-])[O-])[C@@H](O)C(=O)NCCC(=O)NCCSC(=O)CC(=O)[O-]
- HYDROXY-ACYL-COA (MNXM729263; seedM:cpd27221), C22H31N7O17P3S*, charge -4, SMILES [*]C(=O)SCCNC(=O)CCNC(=O)[C@H](O)C(C)(C)COP(=O)([O-])OP(=O)([O-])OC[C@H]1O[C@@H](N2C=NC3=C(N)N=CN=C32)[C@H](O)[C@@H]1OP(=O)([O-])[O-]
- 6-(acylmethyl)-4-hydroxy-2H-pyran-2-one (MNXM11844; chebi:85511), C7H5O4*, charge 0, SMILES [*]C(=O)CC1=CC(O)=CC(=O)O1
- CO2 (MNXM13; chebi:16526), CO2, charge 0, SMILES O=C=O
- CoA (MNXM727276; chebi:57287), C21H32N7O16P3S, charge -4, SMILES CC(C)(COP(=O)([O-])OP(=O)([O-])OC[C@H]1O[C@@H](N2C=NC3=C2N=CN=C3N)[C@H](O)[C@@H]1OP(=O)([O-])[O-])[C@@H](O)C(=O)NCCC(=O)NCCS

The same reaction in each source database:
- ModelSEED rxn22509 (RXN-12183.c): 2 H+ + 3 Malonyl-CoA + HYDROXY-ACYL-COA = 4 CoA + 3 CO2 + HYDROXYLATED-TETRAKETIDE-PYRONE
